Cell envelope stress proteins (controlled by SigM, V, W, X, Y) (part 1 of 2)

Organism: Bacillus subtilis 168
Source: SubtiWiki functional category

Genes and their functions (part 1 of 2):
- abh (BSU_14480): regulation of gene expression during the transition from growth to stationary phase
   product: transcriptional regulator
- amj (BSU_04230): export of lipid II
   product: lipid II flippase
   localization: cell membrane (according to UniProt)
- bcrC (BSU_36530): cell wall synthesis, resistance to bacitracin and oxidative stress
   product: undecaprenyl pyrophosphate phosphatase
   EC: 3.6.1.27
   reaction: undecaprenyl pyrophosphate - undecaprenyl phosphate; di-trans,octa-cis-undecaprenyl diphosphate + H2O => di-trans,octa-cis-undecaprenyl phosphate + H+ + phosphate (according to UniProt)
   effectors: inhibited by heptaprenyl pyrophosphate which accumulates in a ytpB mutant [PMID 24806199]
   localization: cell membrane (according to Swiss-Prot)
- coaX (BSU_00700): biosynthesis of coenzyme A
   product: pantothenate kinase
   EC: 2.7.1.33
   reaction: (R)-pantothenate + ATP => (R)-4'-phosphopantothenate + ADP + H+ [PMID 39194188]
   cofactors: requires NH4+ for activity [PMID 24784177]
   localization: cytoplasm (according to UniProt)
- csbB (BSU_08600): lipoteichoic acid glycosylation , survival of stress conditions
   product: lipoteichoic acid glycosyltransferase
   localization: cell membrane (according to Swiss-Prot)
- ddl (BSU_04560): peptidoglycan precursor biosynthesis
   product: D-alanine-D-alanine ligase
   EC: 6.3.2.4
   reaction: ATP + 2 D-alanine => ADP + phosphate + D-alanyl-D-alanine (according to UniProt)
   localization: cytoplasm (according to Swiss-Prot)
   essential: yes
- disA (BSU_00880): control of sporulation initiation, synthesis of c-di-AMP
   product: DNA integrity scanning protein, has diadenylate cyclase activity
   EC: 2.7.7.85
   reaction: synthesis of c-di-AMP from two molecules of ATP [PMID 23192352, 21566650]; 2 ATP => c-di-AMP + 2 diphosphate [PMID 23192352, 21566650]; binds to abasic DNA lesions [PMID 37250769]; binds recA to inhibit its activity [PMID 30916351]; limits recG activities at stalled or reversed replication forks [PMID 34073022]; limits ruvA-ruvB-mediated fork remodeling and recU-mediated HJ cleavage to provide time for damage removal and replication restart in order to preserve genome integrity [PMID 34768753]
   cofactors: Mn2+ [PMID 26014055]
   effectors: radA is an inhibitor of disA activity [PMID 23760274]; the presence of potassium results in enhanced activity [PMID 28420751]
   localization: see a video showing the movement of DisA in the cell (in real time) [PMID 16713562]; forms discrete globular foci in germinating spres that colocalize with the nucleoid [PMID 24244006]; forms rapidly moving focus that pauses at recA-mediated recombination intermediates upon induction of DNA damage during spore development [PMID 30916351]
- divIB (BSU_15240): septum formation
   product: cell-division protein, member of the divisome
   localization: cell membrane [PMID 9426141]
   essential: yes
- divIC (BSU_00620): septum formation
   product: cell-division protein, member of the divisome
   reaction: stabilizes ftsL against rasP cleavage [PMID 20644139]
   localization: membrane bound [PMID 9426141]
   essential: yes
- dltA (BSU_38500): biosynthesis of teichoic acid
   product: D-alanyl-D-alanine carrier protein ligase
   EC: 6.1.1.13
   reaction: ATP + D-alanine + holo-dltC => AMP + D-alanyl-dltC + diphosphate (according to UniProt) [PMID 37308592]
   localization: cytoplasm (according to UniProt)
- dltB (BSU_38510): biosynthesis of teichoic acid
   product: D-alanine transfer from dltC to undecaprenol-phosphate
   localization: cytoplasma membrane [PMID 30283133]
- dltC (BSU_38520): biosynthesis of teichoic acid
   product: D-alanine carrier protein
   EC: 6.1.1.13
   reaction: receives D-alanine from dltA [PMID 37308592]
   modification: modified with the 4-phosphopantetheine (Ppant) group at Ser35, by acpS [PMID 30283133], then further modified with a d-alanyl group by dltA, through a thioester bond [PMID 30283133]
   localization: cytoplasm (according to UniProt)
- dltD (BSU_38530): biosynthesis of teichoic acid
   product: D-alanine transfer from undecaprenol-phosphate to the poly(glycerophosphate) chain
   localization: cell membrane (according to UniProt)
- dltE (BSU_38540): biosynthesis of teichoic acid
   product: D-alanine transfer from undecaprenol-phosphate to the poly(glycerophosphate) chain
   localization: cytoplasm (according to UniProt)
- efeB (BSU_38260): ferrous iron conversion
   product: heme peroxidase in elemental iron uptake
   EC: 1.11.1.-
   reaction: oxidizes ferrous iron to ferric iron for uptake by efeO-efeU [PMID 23764491]; eliminates reactive oxygen species that accumulate in the presence of ferrous iron [PMID 23764491]; peroxide detoxification under microaerobic conditions [PMID 23764491]
   cofactors: protoheme IX [PMID 23764491]
   effectors: activity is increased in the presence of efeO due to the displacement of ferric iron [PMID 23764491]
   localization: extracellular, secreted by the tatAY-tatCY complex [PMID 15554971]; tatAY-tatCY-dependent export of efeB requires a functional wprA [PMID 23180473]; forms a membrane-bound complex with efeU and efeO for iron uptake [PMID 23180473, 23764491]; attached to the membrane via efeU [PMID 23764491]
- fabF (BSU_11340): fatty acid biosynthesis
   product: beta-ketoacyl-acyl carrier protein synthase II
   EC: 2.3.1.179
   reaction: (11Z)-hexadecenoyl-[ACP] + H+ + malonyl-[ACP] => 3-oxo-(13Z)-octadecenoyl-[ACP] + CO2 + holo-[ACP](according to UniProt); sigW-dependent expression of fabF and the yuaF-floT-yuaI operon result in reduced membrane fluidity [PMID 21542858, 22178969]
   essential: yes
- fatR (BSU_27170): unknown
   product: transcriptional repressor of the fatR-yrhJ operon (TetR family)
   modification: phosphorylated by ptkA on Tyr-45, this results in displacement of FatR from the DNA [PMID 23939619]
- floA (BSU_25380): control of membrane fluidity
   product: flottilin-like protein
   reaction: controls protease activity of ftsH [PMID 24222488]
   localization: membrane [PMID 18763711]; co-localizes with floT in discrete foci in the membrane [PMID 20713508]; forms focal structure in the cytoplasma membrane [PMID 22753055]; 13 foci floA of are detected in strain 3610 [PMID 25909364]
- floT (BSU_31010): control of membrane fluidity
   product: membrane-associated scaffold protein
   reaction: sigW-dependent expression of fabF and the yuaF-floT-yuaI operon result in reduced membrane fluidity [PMID 21542858, 22178969]; recruits yuaF to focal assemblies  [PMID 22753055]; controls protease activity of ftsH [PMID 24222488]
   localization: membrane associated [PMID 18763711]; co-localizes with floA and kinC in discrete foci membrane [PMID 20713508]; forms discrete focal structures in the cytoplasma membrane [PMID 22753055]; 6 foci floT of are detected in strain 3610 [PMID 25909364]
- fosB (BSU_17840): confers resistence against antimicrobial compounds from B. amyloliquefaciens
   product: fosfomycin resistance protein
   cofactors: Mg2+ [PMID 11244082]
   localization: cytoplasm (according to Swiss-Prot)
- ftsH (BSU_00690): cell division, sporulation initiation
   product: ATP-dependent metalloprotease
   reaction: degrades spo0E and spo0M, resulting in reduced sporulation frequency in a ftsH mutant [PMID 22142536]; ftsH is involved in the degradation of ezrA [PMID 24222488]; degrades spoIIE [PMID 26465112]
   effectors: protease activity is controlled by the interaction with the flottilins floA and floT [PMID 24222488]
   localization: cell membrane [PMID 18763711]; preferentially at the division septum [PMID 22882210]; forms some foci in the membrane [PMID 22882210]
- hprT (BSU_00680): purine salvage and interconversion, control of ftsH expression
   product: hypoxanthine phosphoribosyltransferase
   EC: 2.4.2.8
   reaction: diphosphate + IMP => 5-phospho-α-D-ribose 1-diphosphate + hypoxanthine (according to UniProt); diphosphate + GMP => 5-phospho-α-D-ribose 1-diphosphate + guanine (according to UniProt)
   effectors: inhibition of enzymatic activity by (p)ppGpp during the ´stringent response´, (p)ppGpp binds to the acive site of the enzyme and prevents the conversion of the apo-tetramer to the active dimer [PMID 31552824, 22981860]
   kinetics: KM (PRPP): 166 µM [PMID 31552824]; KI (pppGpp): 1.7 µM [PMID 31552824]
   localization: cytoplasm (according to UniProt)
- ispD (BSU_00900): MEP pathway of isoprenoid biosynthesis
   product: 2-C-methyl-D-erythritol 4-phosphate cytidylyltransferase
   EC: 2.7.7.60
   reaction: 2-C-methyl-D-erythritol 4-phosphate + CTP + H+ => 4-CDP-2-C-methyl-D-erythritol + diphosphate (according to UniProt)
   essential: yes
- meeF (BSU_02920): resistance to Mn2+ intoxication, co-translocational metalation of Mn2+-dependent membrane and extracellular enzymes
   product: manganese resistance protein
   reaction: co-translocational metalation of Mn2+-dependent membrane and extracellular enzymes [PMID 37794032]
   localization: cell membrane [PMID 18763711]
- metA (BSU_21910): biosynthesis of methionine
   product: homoserine O-succinyltransferase
   EC: 2.3.1.46
   reaction: acetyl-CoA + L-homoserine => CoA + O-acetyl-L-homoserine (according to UniProt)
- minC (BSU_28000): septum placement
   product: cell-division inhibitor
   reaction: The Min system prevents minicell formation adjacent to recently completed division sites by promoting the disassembly of the cytokinetic ring, thereby ensuring that cell division occurs only once per cell cycle  [PMID 20352045]; binds the C-terminal domain of ftsZ to inhibit its polymerization [PMID 23577149]
   localization: polar/septal at the cell membrane [PMID 20566861]; membrane binding/polar localization depends on the proton motive force [PMID 20566861]
- minD (BSU_27990): septum placement
   product: cell division inhibitor
   reaction: The Min system prevents minicell formation adjacent to recently completed division sites by promoting the disassembly of the cytokinetic ring, thereby ensuring that cell division occurs only once per cell cycle [PMID 20352045]; required for oriC placement during spore development [PMID 27059541]
   localization: polar/septal at the cell membrane [PMID 20566861]; membrane binding/polar localization depends on the proton motive force [PMID 20566861]
- mreB (BSU_28030): cell shape determination
   product: cell shape-determining protein
   reaction: forms straight filaments in a heterologous system [PMID 21091501]; polymerizes in the presence of millimolar divalent cations, binds and hydrolyzes GTP and ATP [PMID 19117023]; involved in the organization of 29 DNA replication machinery in peripheral helix-like structures [PMID 22420858]; required for lytE activity [PMID 23869552]
   modification: acetylated at Lys-240, this is important for restricting cell wall growth and cell diameter [PMID 27376153]
   localization: during logarithmic growth, mreB forms discrete patches that move processively along peripheral tracks perpendicular to the cell axis [PMID 21636744]; forms transverse bands as cells enter the stationary phase [PMID 21636744]; forms antiparallel double filaments [PMID 24843005]; close to the inner surface of the cytoplasmic membrane [PMID 16950129]; reports on helical structures formed by MreB [PMID 16950129, 20566861] seem to be misinterpretation of data [PMID 21636744]; normal localization depends on the presence of glucolipids, mreB forms irregular clusters in an ugtP mutant [PMID 22362028]; during stationary phase: delocalized in the cytoplasm [PMID 26091431]; during development of genetic competence: co-localizes with polar clusters of the late competence protein comGA (comGA sequesters mreB) [PMID 26091431]; MreB patch speed depends on the growth rate, the faster growth, the higher the patch speed [PMID 28589952]; MreB filament intensity increases with the growth rate and depends on the abundance of lipid II and murAA due to increased rodZ phosphorylation by prkC [PMID 36797487]
   essential: yes
- mreC (BSU_28020): cell shape determation
   product: cell shape-determining protein
   reaction: None/ structural protein
   localization: trans-membrane protein [PMID 21636744, 16101995]; during logarithmic growth, mreD forms discrete patches thst move processively along peripheral tracks perpendicular to the cell axis [PMID 21636744]; forms transverse bands as cells enter the stationary phase [PMID 21636744]; reports on helical structures formed by MreC [PMID 16101995, 20566861] seem to be misinterpretation of data [PMID 21636744]
   essential: yes
- mreD (BSU_28010): cell shape determation
   product: cell shape-determining protein
   reaction: None/ structural
   localization: trans-membrane protein [PMID 21636744]; during logarithmic growth, mreD forms discrete patches that move processively along peripheral tracks perpendicular to the cell axis [PMID 21636744]; forms transverse bands as cells enter the stationary phase [PMID 21636744]; reports on helical structures formed by MreD [PMID 20566861] seem to be misinterpretation of data [PMID 21636744]
   essential: yes
- murB (BSU_15230): peptidoglycan precursor biosynthesis
   product: UDP-N-acetylenolpyruvoylglucosamine reductase
   EC: 1.1.1.158
   reaction: NADP+ + UDP-N-acetyl-α-D-muramate => H+ + NADPH + UDP-N-acetyl-3-O-(1-carboxyvinyl)-α-D-glucosamine (according to UniProt)
   cofactors: FAD (according to UniProt)
   localization: forms banded patterns along the length of the cell, this pattern formation depends on mreB [PMID 20233306]
   essential: yes
- murF (BSU_04570): peptidoglycan precursor biosynthesis
   product: UDP-N-acetylmuramoyl-L-alanyl-D-glutamyl-meso-2,6- diaminopimeloyl-D-alanyl-D-alanine synthetase
   EC: 6.3.2.10
   reaction: ATP + D-alanyl-D-alanine + UDP-N-acetyl-α-D-muramoyl-L-alanyl-γ-D-glutamyl-L-lysine => ADP + H+ + phosphate + UDP-N-acetyl-α-D-muramoyl-L-alanyl-γ-D-glutamyl-L-lysyl-D-alanyl-D-alanine (according to UniProt)
   localization: cytoplasm (according to Swiss-Prot); forms banded patterns along the length of the cell, this pattern formation depends on mreB [PMID 20233306]
   essential: yes
- oatA (BSU_27140): resistance to lysozyme
   product: O-acetyl transferase
   localization: cell membrane (according to UniProt)
- pbpE (BSU_34440): endopeptidase
   product: penicillin-binding protein PBP 4*
   localization: cell membrane (according to UniProt); distinct foci and bands at cell periphery [PMID 15758244]
- pbpX (BSU_16950): endopeptidase
   product: penicillin-binding protein X
   localization: extracellular (signal peptide) [PMID 18957862]; during vegetative growth: septal, low flourescence at periphery [PMID 14731276]; during sporulation: both asymmetric septa and the prespore [PMID 15758244]
- petA (BSU_02280): export of phosphatidylethanolamine
   product: phosphatidylethanolamine transporter
   reaction: export of phosphatidylethanolamine to the outer side of the cell membrane [PMID 37155911]
   localization: cell membrane (according to UniProt)
- ponA (BSU_22320): bifunctional glucosyltransferase/ transpeptidase, polymerizes and cross-links peptidoglycan
   product: penicillin-binding protein 1A/1B, member of the divisome
   reaction: [GlcNAc-(1→4)-Mur2Ac(oyl-L-Ala-γ-D-Glu-L-Lys-D-Ala-D-Ala)](n)-diphospho-di-trans,octa-cis-undecaprenol + β-D-GlcNAc-(1→4)-Mur2Ac(oyl-L-Ala-γ-D-Glu-L-Lys-D-Ala-D-Ala)-diphospho-di-trans,octa-cis-undecaprenol => [GlcNAc-(1→4)-Mur2Ac(oyl-L-Ala-γ-D-Glu-L-Lys-D-Ala-D-Ala)](n+1)-diphospho-di-trans-octa-cis-undecaprenol + di-trans,octa-cis-undecaprenyl diphosphate + H+ (according to UniProt); Preferential cleavage: (Ac)(2)-L-Lys-D-Ala-|-D-Ala. Also transpeptidation of peptidyl-alanyl moieties that are N-acyl substituents of D-alanine (according to UniProt); contributes to the control of cell diameter (cell diameter increases with PonA levels), acts antogonistically to the Rod complex [PMID 31086310]
   localization: membrane associated [PMID 18763711]; anchored to the membrane, the major part is exposed to the outside (according to UniProt); localizes to the spore septum during sporulation [PMID 15758244, 15262952]; during vegetative growth: septal, low flourescence at periphery [PMID 14731276]; localizes to the vegetative septum [PMID 15262952], this depends on glmR [PMID 21320184]
- psd (BSU_02290): biosynthesis of phosphatidylethanolamine
   product: phosphatidylserine decarboxylase
   EC: 4.1.1.65
   reaction: 1,2-diacyl-sn-glycero-3-phospho-L-serine + H+ => 1,2-diacyl-sn-glycero-3-phosphoethanolamine + CO2 (according to UniProt)
   localization: cell membrane at the septum [PMID 15743965]
- pspA (BSU_06180): protection of the membrane
   product: phage shock protein A homolog
   localization: cytoplasma (according to UniProt); localizes to the membrane under stress conditions (localization depends of ydjI) [PMID 34777311]
- pssA (BSU_02270): biosynthesis of phosphatidylethanolamine
   product: phosphatidylserine synthase
   EC: 2.7.8.8
   reaction: CDP-1,2-diacyl-sn-glycerol + L-serine => 1,2-diacyl-sn-glycero-3-phospho-L-serine + CMP + H+ (according to UniProt)
   localization: cell membrane at the septum [PMID 15743965]
- racX (BSU_34430): production of non-canonical D-amino acids
   product: amino acid racemase
   reaction: L-α-amino acid => D-α-amino acid (according to UniProt); LL-2,6-diaminoheptanedioate => meso-2,6-diaminopimelate(according to UniProt); L-lysine => D-lysine (according to UniProt); L-arginine => D-arginine (according to UniProt); L-ornithine => D-ornithine (according to UniProt); L-histidine => D-histidine (according to UniProt); L-alanine => D-alanine (according to UniProt); L-tyrosine => D-tyrosine (according to UniProt); L-phenylalanine => D-phenylalanine (according to UniProt); L-serine => D-serine (according to UniProt); L-glutamine => D-glutamine (according to UniProt); L-methionine => D-methionine (according to UniProt); L-asparagine => D-asparagine (according to UniProt); L-homoserine => D-homoserine (according to UniProt)

Parent categories: Lifestyles > Coping with stress
